ARG2: innate immunity interactions
Curated in InnateDB. Organism: Homo sapiens.

- ARG2 physically associates with MUC5AC (physical association). anti bait coimmunoprecipitation, epithelial cell of lung, lung adenocarcinoma cell line, PMID 22403803